Pathway figure: p53 regulates glucose, lipid, amino acid, nucleotide, and iron metabolism
Paper: The complexity of p53-mediated metabolic regulation in tumor suppression. Yanqing Liu, et al. Semin Cancer Biol. ;85:4-32. PMC8473587, F1
Possible Homo sapiens genes, matched automatically to the figure's text: SLC7A11, ASNS, MYC, GMPS, RRM1, RRM2, SLC7A3, F2, TIGAR, PFKFB3, PHGDH, HK2, HK1, PCK1, PCK2, PDK1, PDK2, PANK1, SCG2, FXN, FDXR, CROT, FES, HAMP, APLNR, SLC25A28
Possible Mus musculus genes, matched automatically to the figure's text: mct1, Slc7a11, Asns, Myc, Gmps, Rrm1, Rrm2, Slc7a3, F2, Tigar, Pfkfb3, Phgdh, Hk2, Hk1, Pck1, Pck2, Pdk1, Pdk2, Pank1, Scg2, Fxn, Fdxr, Crot, Fes, Hamp, Aplnr, Slc25a28

Caption: p53 participates in the regulation of metabolism of diverse biomolecules (including glucose, lipid, amino acid, nucleotide, and iron) in a transcription factor (TF)-dependent or –independent way. Major target genes regulated by p53 in these metabolic pathways are shown in this figure. For the full names of them, please refer to . Those proteins that are modulated positively by p53 (directly or indirectly), like promoting their expressions or activities, are depicted in blue. Oppositely, those proteins that are modulated negatively by p53 (directly or indirectly), like suppressing their expressions or activities, are depicted in red. If some protein can either be promoted or suppressed by p53 in different circumstances, it is depicted in green. Black arrows indicate positive effects. Black perpendicular bars indicate negative effects. G6P, glucose-6-phosphate; PPP, pentose phosphate pathway; F6P, fructose-6-phosphate; F2,6BP, fructose-2,6-bisphosphate; PFK1, phosphofructokinase 1; F1,6BP, fructose-1,6-bisphosphate; 3PG, 3-phosphoglycerate; SSP, serine synthesis pathway; 2PG, 2-phosphoglycerate; Fpn, ferroportin; Ser, serine; Glu, glutamate; Gln, glutamine; Cys, cysteine; Gly, glycine; Pro, proline; Asp, asparate; Asn, asparagine; Arg, arginine; GSH, glutathione; TCA cycle, tricarboxylic acid cycle; OXPHOS, oxidative phosphorylation; MVA pathway, mevalonate pathway.
